Disease: vesicoureteral reflux
Species: Homo sapiens
Database: PhosphoSitePlus disease-associated sites

Proteins with other changes (1):
- RET (ret proto-oncogene): G691-p mutation of site (mutation of G691 to serine due to SNP); PMID 18273880
